Curated chemical-gene interactions, Comparative Toxicogenomics Database
Organism: organism not stated

The compound results in decreased activity of protein:
- CBR1 (PMID 24064738)

Compound: pinostilbene (MeSH C522997)
